Curated chemical-gene interactions, Comparative Toxicogenomics Database
Organism: Chlorocebus

Effects on cell and tissue processes:
- the compound results in decreased protein poly-ADP-ribosylation, in Vero Cells, Cell Nucleus (PMID 25332845)

Compound: olaparib (MeSH C531550)
